Organism: Bifidobacterium animalis subsp. lactis (strain AD011)

Sub-pathway: L-seryl-tRNA(Sec) from L-serine and tRNA(Sec)
Step 1 of 1: Serine--tRNA ligase, gene serS (BLA_0401), UniProt B8DW52, EC 6.1.1.11
  tRNA(Ser) + L-serine + ATP = L-seryl-tRNA(Ser) + AMP + diphosphate + H(+) [RHEA:12292]
  tRNA(Sec) + L-serine + ATP = L-seryl-tRNA(Sec) + AMP + diphosphate + H(+) [RHEA:42580]
  Location: Cytoplasm
  Function: Catalyzes the attachment of serine to tRNA(Ser). Is also able to aminoacylate tRNA(Sec) with serine, to form the misacylated tRNA L-seryl-tRNA(Sec), which will be further converted into selenocysteinyl-tRNA(Sec).
  Evidence for the pathway: by sequence model

Pathway: selenocysteinyl-tRNA(Sec) biosynthesis (aminoacyl-trna biosynthesis) in Bifidobacterium animalis subsp. lactis (strain AD011).
